Epithelial Protein Lost in Neoplasm, EPLIN, the Cellular and Molecular Prospects in Cancers
Epithelial Protein Lost in Neoplasm, EPLIN, the Cellular and Molecular Prospects in Cancers. Jianyuan Zeng, et al. Biomolecules. 2021 Jul;11(7):1038. PMC8301816, F2

A. Role of EPLIN in apical extrusion. Rab5 allows disruption of the connection between the cadherin–catenin complex and EPLIN, allowing EPLIN to interact with paxillin and plectin to recruit/activate Cav-1, PKA and Myosin II, and acetylate tubulin through paxillin’s regulation of HDAC6 activity. Hence, promoting apical elimination when Ras-transformed cells are surrounded by normal cells. B. EPLIN prospective pathways in epithelium. EPLIN stabilises AJs and actin dynamics by binding to the cadherin–catenin complex and actin directly. PDGF/EGF could induce phosphorylation of EPLIN via ERK signalling pathways and results in disorganisation of AJs and interruption of actin dynamics, which further upregulates expression/translocation of β-catenin and ZEB1, diminishes expression of E-cadherin leading to activation of the β-catenin/Wnt pathway and promotion of EMT, further impacting cellular functions. This phosphorylation of EPLIN can be counteracted by hCDC14A. DNp73 induces downregulation of EPLIN, which allows IGF1R to interact with its ligand, then phosphorylate AKT and STAT3, which increases expression of Slug and decreases expression of E-cadherin, to contribute to promotion of the EMT process. p53 mutation can lead to downregulation of EPLIN expression, which results in enhancement of cellular invasiveness. The downregulation of EPLIN has been reported to promote cellular functions, which may be attributed to phosphorylation of FAK/Src and activation of FAK/Src pathways. Icons were obtained from SMART-Servier Medical ART (https://smart.servier.com, accessed on 18 April 2021) and graphics of pathways were designed and created using Adobe Illustrator 2021 Version 25.2.1 (Adobe Inc., San Jose, CA, USA).

Text mining of the figure suggests these Homo sapiens genes: CDH1, CTNNB1, CAV1, EGF, EGFR, CDC14A, ZEB1, IGF1, IGF1R, STAT3, SRC
